Pla2g1b, phospholipase A2, group IB, pancreas (Mus musculus)

Lipid-related gene in the LIPID MAPS Proteome Database (LMP000295). Gene ID 18778. UniProt Q9Z0Y2.

Synonyms: Pla2a; sPLA2IB
Map Location: 5 5 F1-G1.1
EC Number: 3.1.1.4
Catalytic Activity: Phosphatidylcholine + H(2)O = 1- acylglycerophosphocholine + a carboxylate. {ECO:0000255 PROSITE- ProRule:PRU10035, ECO:0000255 PROSITE-ProRule:PRU10036}.
Cofactor: Name=Ca(2+); Xref=ChEBI:CHEBI:29108; Evidence={ECO:0000250}; Note=Binds 1 Ca(2+) ion per subunit. {ECO:0000250};
Function: PA2 catalyzes the calcium-dependent hydrolysis of the 2- acyl groups in 3-sn-phosphoglycerides, this releases glycerophospholipids and arachidonic acid that serve as the precursors of signal molecules.
Ptm: Activated by trypsin cleavage in the duodenum. Can also be activated by thrombin or autocatalytically (By similarity). {ECO:0000250}.
Similarity: Belongs to the phospholipase A2 family. {ECO:0000305}.
Subcellular Location: Secreted. Note=secreted from pancreatic acinar cells in its inactive form. {ECO:0000250}.
Subunit: Monomer or homodimer. The inactive pro-form is a homotrimer (By similarity). {ECO:0000250}.
KEGG pathways: Fat digestion and absorption; Pancreatic secretion; Ras signaling pathway; Vascular smooth muscle contraction
GO function: calcium-dependent phospholipase A2 activity (IEA); calcium ion binding (IEA); phospholipase A2 activity (IDA); receptor binding (IDA)
GO process: antibacterial humoral response (IEA); defense response to Gram-positive bacterium (IEA); fatty acid biosynthetic process (IEA); innate immune response in mucosa (IEA); multicellular organismal lipid catabolic process (IEA); phosphatidylcholine metabolic process (IEA); phospholipid catabolic process (TAS); positive regulation of DNA replication (IEA)
GO component: cell surface (IEA); extracellular region (IDA); extracellular space (IEA); secretory granule (IEA)
Domains: Phospholipase A2; Phospholipase A2 domain; Phospholipase A2, active site